sapienate biosynthesis (MetaCyc pathway; reactions matched in BKMS-react)

1. palmitoyl-[acyl-carrier protein] + 2 reduced ferredoxin [iron-sulfur] cluster + O2 + 2 H+ = (6Z)-hexadec-6-enoyl-[acyl-carrier protein] + 2 oxidized ferredoxin [iron-sulfur] cluster + 2 H2O
   enzyme: acyl-[acyl-carrier-protein] 6-desaturase (EC 1.14.19.26)
   note: natural substrates, generic, protein
   ids: MetaCyc RXN-8388; BRENDA BR51373
Gene names in square brackets are Swiss-Prot proteins with that EC number.